Oral cancer
KEGG disease H00016
Category: Cancer

Oral cancer refers to a subgroup of head and neck malignancies that develop at the lips, tongue, salivary glands, gingiva, floor of the mouth, oropharynx, buccal surfaces and other intra-oral locations, according to the International Classification of Diseases. Nevertheless, the term is synonymous to squamous cell carcinoma (SCC) of oral mucosal origin that accounts for more than 90% of all malignant presentations at the aforementioned anatomical sites. Worldwide, oral SCC (OSCC) is the sixth most common cancer; more than 300,000 new cases are diagnosed each year. The development of OSCC is a multistep process requiring the accumulation of multiple genetic alterations, influenced by a patient's genetic predisposition as well as by environmental influences, including tobacco, alcohol, chronic inflammation, and viral infection. The genetic changes include activation of the epidermal growth factor receptor (EGFR), alterations of tumor suppressors p53 and p16, and cyclin D1 overexpression.

Genes
  p53 (mutation, deletion) (tumor protein p53)
  p16/INK4A (mutation, loss of expression) (cyclin dependent kinase inhibitor 2A)
  EGFR (overexpression) (epidermal growth factor receptor)
  c-myc/N-myc (amplification, overexpression) (MYC proto-oncogene, bHLH transcription factor)
  N-ras (amplification) (NRAS proto-oncogene, GTPase)
  K-ras (amplification) (KRAS proto-oncogene, GTPase)
  Cyclin D1 (amplification) (cyclin D1)
  STAT-3 (expression) (signal transducer and activator of transcription 3)

Pathogens
  Human papillomavirus type 16
  Human papillomavirus type 18

Parent group
  Head and neck cancer
  Solid tumor

Subgroups
  Tongue cancer

Classification
  Human diseases in ICD-11 classification > 02 Neoplasms > Malignant neoplasms, except primary neoplasms of lymphoid, haematopoietic, central nervous system or related tissues > Malignant neoplasms, stated or presumed to be primary, of specified sites, except of lymphoid, haematopoietic, central nervous system or related tissues > Malignant neoplasms of lip, oral cavity or pharynx > 2B60  Malignant neoplasms of lip
  Human diseases in ICD-11 classification > 02 Neoplasms > Malignant neoplasms, except primary neoplasms of lymphoid, haematopoietic, central nervous system or related tissues > Malignant neoplasms, stated or presumed to be primary, of specified sites, except of lymphoid, haematopoietic, central nervous system or related tissues > Malignant neoplasms of lip, oral cavity or pharynx > 2B61  Malignant neoplasms of base of tongue
  Human diseases in ICD-11 classification > 02 Neoplasms > Malignant neoplasms, except primary neoplasms of lymphoid, haematopoietic, central nervous system or related tissues > Malignant neoplasms, stated or presumed to be primary, of specified sites, except of lymphoid, haematopoietic, central nervous system or related tissues > Malignant neoplasms of lip, oral cavity or pharynx > 2B62  Malignant neoplasms of other or unspecified parts of tongue
  Human diseases in ICD-11 classification > 02 Neoplasms > Malignant neoplasms, except primary neoplasms of lymphoid, haematopoietic, central nervous system or related tissues > Malignant neoplasms, stated or presumed to be primary, of specified sites, except of lymphoid, haematopoietic, central nervous system or related tissues > Malignant neoplasms of lip, oral cavity or pharynx > 2B63  Malignant neoplasms of gum
  Human diseases in ICD-11 classification > 02 Neoplasms > Malignant neoplasms, except primary neoplasms of lymphoid, haematopoietic, central nervous system or related tissues > Malignant neoplasms, stated or presumed to be primary, of specified sites, except of lymphoid, haematopoietic, central nervous system or related tissues > Malignant neoplasms of lip, oral cavity or pharynx > 2B64  Malignant neoplasms of floor of mouth
  Human diseases in ICD-11 classification > 02 Neoplasms > Malignant neoplasms, except primary neoplasms of lymphoid, haematopoietic, central nervous system or related tissues > Malignant neoplasms, stated or presumed to be primary, of specified sites, except of lymphoid, haematopoietic, central nervous system or related tissues > Malignant neoplasms of lip, oral cavity or pharynx > 2B65  Malignant neoplasms of palate
  Human diseases in ICD-11 classification > 02 Neoplasms > Malignant neoplasms, except primary neoplasms of lymphoid, haematopoietic, central nervous system or related tissues > Malignant neoplasms, stated or presumed to be primary, of specified sites, except of lymphoid, haematopoietic, central nervous system or related tissues > Malignant neoplasms of lip, oral cavity or pharynx > 2B66  Malignant neoplasms of other or unspecified parts of mouth
  Cancer-associated carbohydrates [br08441.html]

Cross-references
  ICD-11: 2B60 2B61 2B62 2B63 2B64 2B65 2B66
  MeSH: D009062

References
  Tsantoulis PK et al. Advances in the biology of oral cancer. Oral Oncol 43:523-34 (2007) PMID:17258495 [description, tumor type]
  Choi S and Myers JN. Molecular pathogenesis of oral squamous cell carcinoma: implications for therapy. J Dent Res 87:14-32 (2008) doi:10.1177/154405910808700104
  Das BR and Nagpal JK. Understanding the biology of oral cancer. Med Sci Monit 8:RA258-67 (2002) PMID:12444391 [gene, tumor type, carcinogen]
  Abnet CC. Carcinogenic food contaminants. Cancer Invest 25:189-96 (2007) PMID:17530489 [carcinogen]
  Seitz HK and Stickel F. Molecular mechanisms of alcohol-mediated carcinogenesis. Nat Rev Cancer 7:599-612 (2007) PMID:17646865 [carcinogen]
  Norton SA. Betel: consumption and consequences. J Am Acad Dermatol 38:81-8 (1998) PMID:9448210
  Thomas SJ et al. Betel quid not containing tobacco and oral cancer: a report on a case-control study in Papua New Guinea and a meta-analysis of current evidence. Int J Cancer 120:1318-23 (2007) PMID:17163423 [carcinogen]
  Warnakulasuriya S. Smokeless tobacco and oral cancer. Oral Dis 10:1-4 (2004) PMID:14996286 [carcinogen]
  Hoffmann D and Djordjevic MV. Chemical composition and carcinogenicity of smokeless tobacco. Adv Dent Res 11:322-9 (1997) PMID:9524432
  Wogan GN et al. Environmental and chemical carcinogenesis. Semin Cancer Biol 14:473-86 (2004) PMID:15489140 [carcinogen]
  Sasco AJ et al. Tobacco smoking and cancer: a brief review of recent epidemiological evidence. Lung Cancer 45 Suppl 2:S3-9 (2004) PMID:15552776 [carcinogen]
  Schliephake H. Prognostic relevance of molecular markers of oral cancer--a review. Int J Oral Maxillofac Surg 32:233-45 (2003) PMID:12767868 [marker]
  Bettendorf O et al. Prognostic and predictive factors in oral squamous cell cancer: important tools for planning individual therapy? Oral Oncol 40:110-9 (2004) PMID:14693233 [marker]
  Chimenos-Kustner E et al. Oral cancer risk and molecular markers. Med Oral Patol Oral Cir Bucal 9:381-4; 377-80 (2004) PMID:15580114 [marker]
